A KEGG ortholog group

Functional classification
KEGG Orthology (KO) > Not Included in Pathway or Brite > Poorly characterized > Function unknown

The ortholog described above: uncharacterized protein
KEGG ortholog K07051

Cross-references
COG: COG1099
